TreR regulon
Streptococcus uberis 0140J, RegPrecise 3

Biological process: Trehalose utilization
Effector: Trehalose-6-phosphate
Regulator family: GntR/Others
Regulator locus tag: SUB1764
Regulog: TreR - Streptococcaceae
Regulator type: Transcription factor
Regulation mode: repressor
Size: 3 genes in 2 operons
Method: comparative genomics reconstruction; positions are relative to the first gene's start codon

Regulated operons:
Operon treP-treA
  Site: ACAACTTGCCTACAAATTTG at -135 (score 5.9)
  treP (SUB1763): Trehalose-specific PTS system, EIIABC component (EC 2.7.1.69)
  treA (SUB1762): Trehalose-6-phosphate hydrolase (EC 3.2.1.93)
Operon treR
  Site: CAAATTTGTAGGCAAGTTGT at -104 (score 5.9)
  treR (SUB1764): Trehalose utilization transcriptional regulator TreR, GntR family
